Reaction: H(+) + CoA + decanedioate = decanedioyl-CoA + H2O
Mass and charge balanced.

The same reaction in each source database:
- BiGG: Coenzyme A + H+ + Sebacicacid = H2O H2O + Sebacoyl Coenzyme A
- Rhea: decanedioyl-CoA + H2O = decanedioate + CoA + H(+)
- VMH: Water + sebacoylcoa => h + Coenzyme A + sebacicacid

Names: Thioesterification of sebacoylcoa for release into cytosol

Source identifiers: BiGG SEBCOAPET, Rhea 40591, VMH SEBCOAPET
MetaNetX MNXR104307
